SynGO synapse annotation of Grm8
Organism: Rattus norvegicus
Type: Gene Ontology causal activity model
Rationale: Pharmacological inhibition results in changes in spontaneous miniature excitatory and inhibitory events. This is indicative of a presynaptic effect. Numerous drugs were used to narrow the interpretation implying mGlur8. Experimental description: Methods: Briefly, female and male Wistar rats (1-2 months old) were anaesthetized with isofluorane and decapitated.
Gene products: Grm8

Annotated activities:
1. activity of Grm8 [PMID 15275822]
   part of: presynaptic modulation of chemical synaptic transmission (occurs in GABA-ergic synapse (part of hypothalamus)) [PMID 15275822]
2. activity of Grm8 [PMID 15275822]
   part of: presynaptic modulation of chemical synaptic transmission (occurs in glutamatergic synapse (part of hypothalamus)) [PMID 15275822]